MNXR196813: ginsenosidase type I

Reaction: D-glucose + (20S)-ginsenoside C-K = (20S)-ginsenoside F2 + H2O
Mass and charge balanced.
Compounds:
- D-glucose (MNXM1364061; chebi:4167), C6H12O6, charge 0, SMILES OC[C@H]1OC(O)[C@H](O)[C@@H](O)[C@@H]1O
- (20S)-ginsenoside C-K (MNXM1368176; chebi:77146), C36H62O8, charge 0, SMILES CC(C)=CCC[C@](C)(O[C@@H]1O[C@H](CO)[C@@H](O)[C@H](O)[C@H]1O)[C@H]1CC[C@]2(C)[C@@H]1[C@H](O)C[C@@H]1[C@@]3(C)CC[C@H](O)C(C)(C)[C@@H]3CC[C@]12C
- (20S)-ginsenoside F2 (MNXM1371024; chebi:77145), C42H72O13, charge 0, SMILES CC(C)=CCC[C@](C)(O[C@@H]1O[C@H](CO)[C@@H](O)[C@H](O)[C@H]1O)[C@H]1CC[C@]2(C)[C@@H]1[C@H](O)C[C@@H]1[C@@]3(C)CC[C@H](O[C@@H]4O[C@H](CO)[C@@H](O)[C@H](O)[C@H]4O)C(C)(C)[C@@H]3CC[C@]12C
- H2O (WATER; mnx:WATER), H2O, charge 0, SMILES [H]O[H]
EC numbers: 3.2.1.193 (ginsenosidase type I)

The same reaction in each source database:
- MetaCyc RXN-14605: ginsenoside F2 + H2O => ginsenoside C-K + D-glucopyranose
